GDT1 (SGD:S000000391)
GO-CAM causal activity model. Organism: Saccharomyces cerevisiae S288C.

Annotated activities:
- GDT1 has calcium ion transmembrane transporter activity [direct assay: PMID 27075443]
- GDT1 has manganese ion transmembrane transporter activity [direct assay: PMID 29632074]
- GDT1 acts in manganese ion transmembrane transport [direct assay: PMID 29632074]
- GDT1 acts in intracellular calcium ion homeostasis [genetic interaction: PMID 23569283]
- GDT1 acts in intracellular manganese ion homeostasis [genetic interaction: PMID 29632074]
- GDT1 acts in Golgi calcium ion homeostasis [mutant phenotype: PMID 27075443]
- GDT1 acts in calcium ion transmembrane transport [direct assay: PMID 27075443]
Other statements:
- GDT1 (located in Golgi medial cisterna) [direct assay: PMID 23569283]
- GDT1 (located in cis-Golgi network) [direct assay: PMID 23569283]
- GDT1 (located in fungal-type vacuole membrane) [high throughput direct assay: PMID 22842922]
- GDT1 (located in fungal-type vacuole) [high throughput direct assay: PMID 14562095]